# hsa-miR-6750-3p

Organism: Homo sapiens
Source: miRTarBase
Content: experimentally tested microRNA to target interactions; genes are those of the organism named

Weak evidence from HITS-CLIP, PMID 19536157 (10):
- AGPAT4 (1-acylglycerol-3-phosphate O-acyltransferase 4)
- FAM9C (family with sequence similarity 9 member C)
- ZBTB46 (zinc finger and BTB domain containing 46)
- TMED9 (transmembrane p24 trafficking protein 9)
- DLGAP3 (DLG associated protein 3)
- BAG2 (BAG cochaperone 2)
- SLC25A42 (solute carrier family 25 member 42)
- SFT2D2 (SFT2 domain containing 2)
- TMCO5A (transmembrane and coiled-coil domains 5A)
- PSME3 (proteasome activator subunit 3)

Weak evidence from HITS-CLIP, PMID 23313552 (2):
C1orf216 RNF144B

Weak evidence from HITS-CLIP, PMID 23824327 (14):
ANKS4B CDKL2 CYP20A1 DDO GP2 HNRNPR IFT46 MPLKIP MRRF PNRC1 PRPF6 SERBP1 SPN VAPA

Weak evidence from PAR-CLIP, PMID 21572407 (5):
- TM7SF3 (transmembrane 7 superfamily member 3)
- KIF3B (kinesin family member 3B)
- G3BP1 (G3BP stress granule assembly factor 1)
- ZNF589 (zinc finger protein 589)
- SLC25A45 (solute carrier family 25 member 45)

Weak evidence from PAR-CLIP, PMID 22012620 (2):
- ARHGAP15 (Rho GTPase activating protein 15)
- CENPA (centromere protein A)

Weak evidence from PAR-CLIP, PMID 22100165 (2):
MCM9 TMEM196

Weak evidence from PAR-CLIP, PMID 22291592 (2):
CNKSR3, POLR1F

Weak evidence from PAR-CLIP, PMID 23446348 (5):
HNRNPF, KPNA6, MED12L, PMAIP1, ZNF805

Weak evidence from PAR-CLIP, PMID 23592263 (3):
WARS1, PER1, RPS6KA4

Weak evidence from PAR-CLIP, PMID 26701625 (3):
FSTL1, IER2, KLF9

Weak evidence from PAR-CLIP, PMID 27292025 (3):
ATOX1, NUP93, PHAF1
